Relations of Homo sapiens FBXO40 in Comparative Toxicogenomics Database, through Pathway Commons
Gene-to-gene relations here were derived automatically, often by joining two papers through a shared chemical. They need not mean that one gene acts on the other.

FBXO40 is affected by CGP 52608 [PMID 28238834]; bisphenol A [PMID 31601247]; doxorubicin [PMID 29803840, 30031762]; fulvestrant [PMID 31601247]; maleic acid [PMID 28392987]; paracetamol [PMID 26690555]; sunitinib [PMID 31533062]; testosterone enanthate [PMID 17440010]; triclosan [PMID 30510588].
FBXO40 is in a complex with RORA.